Functional roles, each with the reactions it catalyses.

IMP cyclohydrolase (EC 3.5.4.10) [alternate form]
  H2O + IMP => FAICAR (rxn00832)
D-3-phosphoglycerate dehydrogenase (EC 1.1.1.95)
  NAD + 3-Phosphoglycerate <=> NADH + H+ + 3-Phosphonooxypyruvate (rxn01101)

Name of this SEED subsystem: Experimental-FO
Class: Experimental Subsystems